Regulation of insulin clearance by CEACAM1-L
CEACAM1 in Liver Injury, Metabolic and Immune Regulation. Andrea Kristina Horst, et al. Int J Mol Sci. 2018 Oct;19(10):3110. PMC6213298, F3

Regulation of insulin clearance by CEACAM1-L. (1.) Insulin binding to the insulin receptor (IR) induces its autophosphorylation and the phosphorylation of downstream substrates such as the insulin receptor substrate-1 (IRS-1) and CEACAM1-L. Phosphorylation of CEACAM1-L on Tyr488, which requires an intact Ser503 residue, mediates its indirect association with IR to increase the rate of endocytosis of the insulin-insulin receptor complex into clathrin pits/vesicles of the hepatocytes, facilitating subsequent insulin degradation and clearance. (2.) Phosphorylated CEACAM1 can bind to SHP-2 to sequester the phosphatase and subsequently, mediate more sustained phosphorylation of the IRS-1/PI3K/AKT pathway that transduces the metabolic effects of insulin, such as inhibiting gluconeogenesis (via phosphorylating and nuclear exclusion of forkhead box protein O1 (Foxo1), among others [,,]). The physiologic correlation of this CEACAM1 expression is underlined by the negative effect of Foxo1 activation on Ceacam1 expression []. Furthermore, CEACAM1-L–mediated IR internalization via clathrin-coated pits (3.) enhances the exposure of the insulin receptor tyrosine kinase to its endogenous substrates (IRS-1), supporting sustained IRS-1/PI3K/AKT signaling until insulin is degraded and removed. Single-headed black arrows indicate a chain of phosphorylation/dephosphorylation events by the indicated insulin receptor tyrosine kinase (IR), Ser/Thr kinases (PI3K/AKT), and SHP-2 phosphatase. Double-headed black arrows denote the physical (indirect) interaction between phosphorylated-CEACAM1-L (pCEACAM1) and the IR to stabilize the insulin-receptor endocytosis complex and increase its uptake into the endocytotic vesicles.
